An enzyme

[Reaction]
- (S)-3-hydroxy-3-methylglutaryl-CoA = trans-3-methylglutaconyl-CoA + H2O

[Reactions in KEGG]
- (S)-3-Hydroxy-3-methylglutaryl-CoA <=> 3-Methylglutaconyl-CoA + H2O (R02085)

[Substrates]
- (S)-3-hydroxy-3-methylglutaryl-CoA

[Products]
- trans-3-methylglutaconyl-CoA; H2O

[Pathways]
- Valine, leucine and isoleucine degradation (map00280)
- Metabolic pathways (map01100)

This enzyme is methylglutaconyl-CoA hydratase.
EC 4.2.1.18
Class: Lyases > Carbon-oxygen lyases > Hydro-lyases
Systematic name: (S)-3-hydroxy-3-methylglutaryl-CoA hydro-lyase (trans-3-methylglutaconyl-CoA-forming)
Also called: methylglutaconyl coenzyme A hydratase; 3-methylglutaconyl CoA hydratase; methylglutaconase; (S)-3-hydroxy-3-methylglutaryl-CoA hydro-lyase

[Orthologs]
- methylglutaconyl-CoA hydratase (AUH, K05607): human AUH; Arabidopsis AT4G16800
- methylglutaconyl-CoA hydratase (liuC, K13766)

[History]
- EC 4.2.1.18 created 1961

[References]
- HILZ H et al. [Methylglutaconase, a new hydrase participating in the metabolism of various carboxylic acids.] Biochem Z 329:476-89 (1958) PMID:13535602
